Pathway figure: Emerging Role of OTUB2 in Diseases: From Cell Signaling Pathway to Physiological Function
Paper: The Emerging Role of OTUB2 in Diseases: From Cell Signaling Pathway to Physiological Function. Jun Li, et al. Front Cell Dev Biol. 2022;10:820781. PMC8926145, F4
Possible Homo sapiens genes, matched automatically to the figure's text: SMO, SUFU, GLI2, BMP2, RUNX2, OTUB2

Caption: The role of OTUB2 in the Hh pathway. When Hh protein bound to the patched (Ptch) receptor, the original inhibition of Ptch on the smoothened (Smo) co-receptor was released, and the Hh pathway was activated. Suppressor of fused (Sufu) protein separated from Gli2, thus Gli2 entered the nucleus as a transcription factor to maintain the expression of related bone differentiation genes such as BMP2, Runt-related transcription factor 2 (RUNX2). The overactivation of the Hh signaling pathway resulted from direct deubiquitination of Gli2 by OTUB2 (i.e. cleavage of the K48 polyubiquitin chain as a degradation signal marker) and was closely related to the indirect blockage of Gli2 degradation by Akt. Therefore, OTUB2 may promote the occurrence of cancer effect.
